Ortholog: UDP-glucose:glycoprotein glucosyltransferase
KEGG ortholog K11718
Symbol: HUGT
EC: 2.4.1.-

Pathways:
* Protein processing in endoplasmic reticulum (map04141)

Diseases:
* Congenital disorders of glycosylation type II (H00119)

Functional classification:
* KEGG Orthology (KO) > Brite Hierarchies > Protein families: metabolism > Glycosyltransferases
* Glycosyltransferases > Others > Quality control

Genes in model organisms:
* Homo sapiens (human): UGGT2, UGGT1
* Mus musculus (house mouse): Uggt1, Uggt2
* Drosophila melanogaster (fruit fly): Uggt
* Caenorhabditis elegans (nematode): uggt-1
* Saccharomyces cerevisiae (budding yeast): KRE5
* Arabidopsis thaliana (thale cress): EBS1
* Rattus norvegicus (rat): Uggt1, Uggt2
* Danio rerio (zebrafish): uggt2, uggt1
* Schizosaccharomyces pombe (fission yeast): gpt1
* Oryza sativa japonica (Japanese rice): 4330236

Cross-references:
* CAZy: GT24

References:
* Arnold SM et al. Two homologues encoding human UDP-glucose:glycoprotein glucosyltransferase differ in mRNA expression and enzymatic activity. Biochemistry 39:2149-63 (2000) doi:10.1021/bi9916473
